Glutathione metabolism in Acinetobacter baumannii AB0057
Subsystem of Curated model of A. baumannii AB0057 (BioModels MODEL2406250011), a genome-scale metabolic model of Acinetobacter baumannii AB0057. It holds 7 reactions and 12 genes.

1. (5-Glutamyl)-peptide:amino-acid 5-glutamyltransferase, EC 2.3.2.2
   L-3-Cyanoalanine + L-glutamate(1-) + H+ <=> gamma-Glutamyl-beta-cyanoalanine + H2O  (cytoplasm)
   Genes: g.1744.peg.3005

2. (5-Glutamyl)-peptide:amino-acid 5-glutamyltransferase, EC 2.3.2.2
   L-3-Cyanoalanine + L-glutamate(1-) + 2 H+ => gamma-Glutamyl-3-aminopropiononitrile + CO2 + H2O  (cytoplasm)
   Genes: g.1744.peg.3005

3. Alanyl aminopeptidase (cys-gly), EC 3.4.11.1, 3.4.11.2, 3.4.11.23, 3.4.13.-, 3.4.13.18
   L-cysteinylglycine + H2O => L-cysteine + Glycine  (cytoplasm)
   Genes: g.1744.peg.1728 or g.1744.peg.1778 or g.1744.peg.2977 or g.1744.peg.1860 or g.1744.peg.1284 or g.1744.peg.1491 or g.1744.peg.1055
   Rhea 28783, 28784; KEGG R00899; MetaNetX MNXR95828

4. Gamma-glutamylcysteine synthetase, EC 6.3.2.2
   ATP + L-cysteine + L-glutamate(1-) => ADP + gamma-L-Glutamyl-L-cysteine + H+ + phosphate  (cytoplasm)
   Genes: g.1744.peg.2740
   Rhea 13285, 13286; KEGG R00894; MetaNetX MNXR100074

5. Glutathione synthetase, EC 6.3.2.3
   ATP + gamma-L-Glutamyl-L-cysteine + Glycine => ADP + Reduced glutathione + H+ + phosphate  (cytoplasm)
   Genes: g.1744.peg.2501
   Rhea 13557, 13558; KEGG R00497; MetaNetX MNXR100450

6. Glutathione Peroxidase, EC 1.11.1.9
   2 Reduced glutathione + Hydrogen peroxide => Oxidized glutathione + 2 H2O  (cytoplasm)
   Genes: g.1744.peg.1270 or g.1744.peg.55 or g.1744.peg.55 or g.1744.peg.1270

7. Gamma-glutamyltransferase, EC 2.3.2.2
   L-cysteinylglycine + L-glutamate(1-) => Reduced glutathione + H2O  (cytoplasm)
   Genes: g.1744.peg.3005

Genes: g.1744.peg.3005, g.1744.peg.1728, g.1744.peg.1778, g.1744.peg.2977, g.1744.peg.1860, g.1744.peg.1284, g.1744.peg.1491, g.1744.peg.1055, g.1744.peg.2740, g.1744.peg.1270, g.1744.peg.55, g.1744.peg.2501